Zur regulon
Desulfovibrio vulgaris Hildenborough, RegPrecise 3

Biological process: Zinc homeostasis
Effector: Zinc ion, (Zn2+)
Regulator family: FUR
Regulator locus tag: DVU1340
Regulog: Zur - Desulfovibrionales
Regulator type: Transcription factor
Regulation mode: repressor
Size: 4 genes in 1 operons
Method: comparative genomics reconstruction; positions are relative to the first gene's start codon

Regulated operons:
- znuA-znuC-znuB-zur. Site: ATGCAACAGTGTTGCAT at -217 (score 6.5). Genes: znuA (DVU1343): Zinc ABC transporter, periplasmic-binding protein ZnuA; znuC (DVU1342): Zinc ABC transporter, ATP-binding protein ZnuC; znuB (DVU1341): Zinc ABC transporter, inner membrane permease protein ZnuB; zur (DVU1340): Zinc uptake regulation protein Zur.
